ELOVL7 (ELOVL family member 7, elongation of long chain fatty acids (yeast))
Signalling relations curated in SPIKE. Organism: Homo sapiens.

Upstream: PPARA activates (+) ELOVL7 by transcription regulation [Qu 2010, PMID 20813756]